MNXR185267: peptidyl-dipeptidase A

Reaction: Peptides-holder + DIPEPTIDES = Peptidyl-Dipeptidase-A-Substrates + H2O
Mass and charge balanced.
Compounds:
- Peptides-holder (MNXM1091371; seedM:cpd36163), C2H3NO2*2, charge 0, SMILES [*][NH2+][C@@H]([*])C(=O)[O-]
- DIPEPTIDES (MNXM511494; seedM:cpd26871), C4H6N2O3*2, charge 0, SMILES [*]C([NH3+])C(=O)NC([*])C(=O)[O-]
- Peptidyl-Dipeptidase-A-Substrates (MNXM1091394; seedM:cpd36369), C6H7N3O4*4, charge 0, SMILES [*][NH2+][C@@H]([*])C(=O)N[C@@H]([*])C(=O)N[C@@H]([*])C(=O)[O-]
- H2O (WATER; mnx:WATER), H2O, charge 0, SMILES [H]O[H]
EC numbers: 3.4.15.1 (peptidyl-dipeptidase A)

The same reaction in each source database:
- ModelSEED rxn43613: H2O + Peptidyl-Dipeptidase-A-Substrates = DIPEPTIDES + Peptides-holder
